Zhx3 (MGI:MGI:2444772)
Organism: Mus musculus
Type: Gene Ontology causal activity model

Annotated activities:
- Zhx3 has protein binding; input Zhx2 [physical interaction: PMID 14659886]
Other statements:
- Zhx3 (located in cell cortex) [sequence orthology: PMID 17056598]